Complex: Ncor1-Nr1d1 complex
Organism: Mus musculus
Source: CORUM 5.0

Subunits:
1. Ncor1
2. Nr1d1